Streptolydigin biosynthetic gene cluster (DoBISCUIT) (part 2 of 2)

Organism: Streptomyces lydicus; strain NRRL 2433 (=NBRC 13058)

- slgS2 (Strply_00180, FN433113 23435-22449, -): putative dTDP-glucose 4,6-dehydratase. L-rhodinose; 2.3 modification addition of sugar moiety; EC 4.2.1.46
  PMID 19875077: Deciphering biosynthesis of the RNA polymerase inhibitor streptolydigin and generation of glycosylated derivatives. (Chem Biol. , 2009) Curator's comment: streptolydigin生合成gene clusterの報告。 本ORF上流の挿入変異株の解析より、本ORFはstreptolydigin生産に関与する領域であることが示されている。 L-rhodinose biosynthesisに関与するORFと予測されている。 本ORFの機能解析実験はされていない。 Related Reference ACC Q54116 PmId PMID 7883182: Cloning of the genes encoding thymidine diphosphoglucose 4,6-dehydratase and thymidine diphospho-4-keto-6-deoxyglucose 3,5-epimerase from the erythromycin-producing Saccharopolyspora erythraea. (Gene. , 1995) Curator's comment: Saccharopolyspora erythraea dTDP-glucose 4,6-dehydratase(gdh) gdhをE.coliで発現、活性確認している。 ACC Q194R3 NITE Mith_00070 PmId PMID 9150235: Cloning and insertional inactivation of Streptomyces argillaceus genes involved in the earliest steps of biosynthesis of the sugar moieties of the antitumor polyketide mithramycin. (J Bacteriol. , 1997) Curator's comment: Streptomyces argillaceus dTDP-glucose 4,6-dehydratase(mtmE) EC 4.2.1.46 E. coli発現タンパクで活性みている。 mtmD: glucose-1-phosphate:dTTP thymidylyl transferase mtmE: dTDP-D-glucose 4,6-dehydratase
- slgS1 (Strply_00190, FN433113 24499-23432, -): putative glucose-1-phosphate thymidylyltransferase putative dTDP-glucose synthase. L-rhodinose; 2.3 modification addition of sugar moiety; EC 2.7.7.24
  PMID 19875077: Deciphering biosynthesis of the RNA polymerase inhibitor streptolydigin and generation of glycosylated derivatives. (Chem Biol. , 2009) Curator's comment: streptolydigin生合成gene clusterの報告。 本ORF上流の挿入変異株の解析より、本ORFはstreptolydigin生産に関与する領域であることが示されている。 L-rhodinose biosynthesisに関与するORFと予測されている。 本ORFの機能解析実験はされていない。 Related Reference ACC Q194R4 NITE Mith_00060 PmId PMID 9150235: Cloning and insertional inactivation of Streptomyces argillaceus genes involved in the earliest steps of biosynthesis of the sugar moieties of the antitumor polyketide mithramycin. (J Bacteriol. , 1997) Curator's comment: Streptomyces argillaceus_dTDP-glucose synthase(mtmD) E. coli発現タンパクで以下の2酵素の活性みている。 mtmD: glucose-1-phosphate:dTTP thymidylyl transferase mtmE: dTDP-D-glucose 4,6-dehydratase mtmD mutant -- accumulates premithramycinone
- slgE2 (Strply_00200, FN433113 25845-24496, -): putative glutamate mutase E chain. 2.1 modification addition of extender units
  PMID 19875077: Deciphering biosynthesis of the RNA polymerase inhibitor streptolydigin and generation of glycosylated derivatives. (Chem Biol. , 2009) PMID 21665968: Amino acid precursor supply in the biosynthesis of the RNA polymerase inhibitor streptolydigin by Streptomyces lydicus. (J Bacteriol. , 2011) Curator's comment: [PMID:19875077] streptolydigin生合成gene clusterの報告。 本ORF上流の挿入変異株の解析より、本ORFはstreptolydigin生産に関与する領域であることが示されている。 SlgE1, SlgE2, SlgE3は、NRPSの基質であるbeta-methylaspartic acidの生合成に関与すると考えられている。 SlgE1, SlgE2でglutamate mutase systemを構成していると示唆している。 [PMID:21665968] SlgE1-SlgE2 はglutamateを3-methylaspartateにするglutamate mutaseのtwo subunit。 SlgE1-SlgE2 不活性株へのSlgE1-SlgE2導入によりstreptolydigin生産能が回復したこと、SlgE1,SlgE2過剰発現株を作製し、WT株と比較しstreptolydigin生産能があがったことからstreptolydigin生合成に関与すると示した。 SlgE1-SlgE2不活性化株は、3-methylaspartateに変わってglutamateから誘導されるstreptolydigin Bとstreptolydigin Cを生産。 streptolydigin Bは、ammonia-dependent 3-methylasparagine synthetase slgZに影響を受ける。これは、streptolydigin NRPSが streptolydiginまたはstreptolydiginB生合成の基質として3-methylaspartateの代わりにglutamateも許容する柔軟性があると考察している。 また、amidationやmethylationにより tetramic lateral side chainを修飾するstreptolydigin Cの生産は、amidating,methylating glutamyl-NRPS,glutaminyl-NRPS中間体に対してのSlgZやSlgMの柔軟性があると考察している。 Related Reference ACC Q7X543 PmId PMID 12543643: A glutamate mutase is involved in the biosynthesis of the lipopeptide antibiotic friulimicin in Actinoplanes friuliensis. (Antimicrob Agents Chemother. , 2003) Curator's comment: Actinoplanes friuliensis 
- slgE1 (Strply_00210, FN433113 26303-25842, -): putative glutamate mutase S chain. 2.1 modification addition of extender units
  PMID 19875077: Deciphering biosynthesis of the RNA polymerase inhibitor streptolydigin and generation of glycosylated derivatives. (Chem Biol. , 2009) PMID 21665968: Amino acid precursor supply in the biosynthesis of the RNA polymerase inhibitor streptolydigin by Streptomyces lydicus. (J Bacteriol. , 2011) Curator's comment: [PMID:19875077] streptolydigin生合成gene clusterの報告。 本ORF上流の挿入変異株の解析より、本ORFはstreptolydigin生産に関与する領域であることが示されている。 SlgE1, SlgE2, SlgE3は、NRPSの基質であるbeta-methylaspartic acidの生合成に関与すると考えられている。 SlgE1, SlgE2でglutamate mutase systemを構成していると示唆している。 [PMID:21665968] SlgE1-SlgE2はglutamateを3-methylaspartateにするglutamate mutaseのtwo subunit。 SlgE1-SlgE2不活性株へのSlgE1-SlgE2導入によりstreptolydigin生産能が回復したこと、SlgE1,SlgE2過剰発現株を作製し、WT株と比較しstreptolydigin生産能があがったことからstreptolydigin生合成に関与すると示した。 SlgE1-SlgE2 不活性化株は、3-methylaspartateに変わってglutamateから誘導されるstreptolydigin Bとstreptolydigin Cを生産。 streptolydigin Bは、ammonia-dependent 3-methylasparagine synthetase slgZに影響を受ける。これは、streptolydigin NRPSが streptolydiginまたはstreptolydiginB生合成の基質として3-methylaspartateの代わりにglutamate も許容する柔軟性があると考察している。 また、amidationやmethylationにより tetramic lateral side chainを修飾するstreptolydigin Cの生産は、amidating,methylating glutamyl-NRPS,glutaminyl-NRPS中間体に対してのSlgZやSlgMの柔軟性があると考察している。 Related Reference ACC Q7X542 PmId PMID 12543643: A glutamate mutase is involved in the biosynthesis of the lipopeptide antibiotic friulimicin in Actinoplanes friuliensis. (Antimicrob Agents Chemother. , 2003) Curator's comment: Actinoplanes friuliensis 
- slgY (Strply_00220, FN433113 26650-28749, +): regulatory protein. 4.1 transcriptional regulator
  PMID 19875077: Deciphering biosynthesis of the RNA polymerase inhibitor streptolydigin and generation of glycosylated derivatives. (Chem Biol. , 2009) PMID 22820841: Three pathway-specific regulators control streptolydigin biosynthesis in Streptomyces lydicus. (Microbiology. , 2012) Curator's comment: [PMID:19875077] streptolydigin生合成gene clusterの報告。 このORFは機能解析実験されていない。 [PMID:22820841] 3つのreguratory proteinの機能解析報告。 slgR1 TetR transcriptional regulator families slgR2 LuxR transcriptional regulator families  slgY ATP/GTP-binding proteins of DNA and RNA helicase superfamily I <-this ORF slgR1 or slgR2を不活化するとstreptolydiginを産生出来ないので、SlgR1 と SlgR2はpathway-specific positive regulatorである。 slgYはslgR2の発現を制御する。
- slgR1 (Strply_00230, FN433113 29524-28862, -): TetR family transcriptional regulator. 4.1 transcriptional regulator
  PMID 19875077: Deciphering biosynthesis of the RNA polymerase inhibitor streptolydigin and generation of glycosylated derivatives. (Chem Biol. , 2009) PMID 22820841: Three pathway-specific regulators control streptolydigin biosynthesis in Streptomyces lydicus. (Microbiology. , 2012) Curator's comment: [PMID:19875077] streptolydigin生合成gene clusterの報告。 上流ORFの挿入変異株の解析より、本ORFはstreptolydigin生産に関与する領域(PKS-NRPS system)に含まれることが示されている。 motif構成と相同性よりTetR-family transcriptional regulatorとしている。 本ORFの機能解析はされていない。 [PMID:22820841] 3つのreguratory proteinの機能解析報告。 slgR1 TetR transcriptional regulator families <-this ORF slgR2 LuxR transcriptional regulator families  slgY ATP/GTP-binding proteins of DNA and RNA helicase superfamily I slgR1 or slgR2を不活化するとstreptolydiginを産生出来ないので、SlgR1 と SlgR2はpathway-specific positive regulatorである。 slgR1 mutantは、streptolydiginの代わりに少量のstreptolydigin Cを生産した。 SlgR1 は3-methylaspartateへのglutamateの変換やputative glycoside hydrolases slgC1 and slgC2に関与するslgE1-E2の発現を制御する。 Related Reference ACC P39885 PmId PMID 1592820: The Streptomyces glaucescens TcmR protein represses transcription of the divergently oriented tcmR and tcmA genes by binding to an intergenic operator region. (J Bacteriol. , 1992) Curator's comment: Streptomyces glaucescens HTH-type transcriptional regulator tcmR Gel retardation によって、TcmR proteinがtcmA-tcmR intergenic regionに結合し、この結合はtetracenomycin Cによって阻害されることをin vitroで示し、TcmR proteinはtcmA と tcmRの転写を阻害するrepressorとして機能することを示唆している。
- slgT (Strply_00240, FN433113 29625-31172, +): putative drug resistance transporter. 4.3 transport
  PMID 19875077: Deciphering biosynthesis of the RNA polymerase inhibitor streptolydigin and generation of glycosylated derivatives. (Chem Biol. , 2009) Curator's comment: streptolydigin生合成gene clusterの報告。 上流ORFの挿入変異株の解析より、本ORFはstreptolydigin生産に関与する領域(PKS-NRPS system)に含まれることが示されている。 SlgTは、streptolydiginを細胞外へ排出するのに関与する遺伝子の候補。 相同性よりtransmembrane efflux proteinとしている。 機能解析はされていない。 Related Reference ACC P42670 PmId PMID 7916693: The pur8 gene from the pur cluster of Streptomyces alboniger encodes a highly hydrophobic polypeptide which confers resistance to puromycin. (Eur J Biochem. , 1993) Curator's comment: Puromycin resistance protein Pur8 Streptomyces alboniger Streptomyces albonigerにおけるpur cluster 中に新規のpuromycin-resistance determinant (pur8)を同定した。pur8のクローニングを行い、Streptomyces lividansで発現させてpuromycin抵抗性が高くなることを確認している。
- slgO1 (Strply_00250, FN433113 31294-32538, +): putative cytochrome P450. 3.3 modification reduction
  PMID 19875077: Deciphering biosynthesis of the RNA polymerase inhibitor streptolydigin and generation of glycosylated derivatives. (Chem Biol. , 2009) PMID 22569159: Novel compounds produced by Streptomyces lydicus NRRL 2433 engineered mutants altered in the biosynthesis of streptolydigin. (J Antibiot (Tokyo). , 2012) Curator's comment: [PMID:19875077] streptolydigin生合成gene clusterの報告。 上流ORFの挿入変異株の解析より、本ORFはstreptolydigin生産に関与する領域(PKS-NRPS system)であることが示されている。 SlgO1,SlgO2はcytochrome P450と相同性あり O2 binding site、及びC末にheme binding domainを保存していると明記されている。 cytochrome P450によるepoxide groupの導入後、SlgMによるN-メチル化が起こると推測している。 本ORFの機能解析実験はされていない。 [PMID:22569159] SlgN1, SlgN2, SlgL, SlgO2遺伝子の欠損株を作製し、機能同定を行っている。 本ORF SlgO1の欠損株は作製しておらず、配列の相同性から機能を推定している。 SlgO1は、PimD,OleP(epoxidationに関与するmonooxygenase)と相同性を示す。 また、TrdI,TamI(tetramic acid tirandamycin生合成においてoxidative modificationに関与するcytochromes P450)との相同性はSlgO2よりもよい。 さらに、slgO2の欠損株ではtrdI,tamI欠損株で生産されたようなoxidative modificationを欠いた中間体を生産しない。 以上より、SlgO2がstreptolydigin 二環式ケタール形成のための酸化的反応に関与し、SlgO1がstreptolydigin epoxide moietyに関与すると推測している。 Related Reference ACC P33271 PmId PMID 1732208: Characterization of Saccharopolyspora erythraea cytochrome P-450 genes and enzymes, including 6-deoxyerythronolide B hydroxylase. (J Bacteriol. , 1992) Curator's comment: Saccharopolyspora erythraea_CYP107B1 Cytochrome P450 107B1(EC 1.14.-.-) orf405に相当するentry. catalytically active cytochrome P-450 fractionより、majorなものとminorな種類の P-450 を精製し、各々の遺伝子orf405(major) とeryF(minor)
- slgX (Strply_00260, FN433113 34136-32589, -): hypothetical protein. 5.4 hypothetical protein
  PMID 19875077: Deciphering biosynthesis of the RNA polymerase inhibitor streptolydigin and generation of glycosylated derivatives. (Chem Biol. , 2009) Curator's comment: streptolydigin生合成gene clusterの報告。 ent-copalyl diphosphate synthase(Streptomyces sp. KO-3988)や terpene cyclasesと相同性を示す。 2価金属イオンをキレート化し基質結合をするために必要なisoprenoid cyclasesのモチーフを欠いている。 また、slgX不活性株は、streptolydigin生産量はWTと同等量であったことから、streptolydigin生合成には関与していないとしている。 Related Reference ACC Q5KSN5 PmId PMID 15712669: Presence of copalyl diphosphate synthase gene in an actinomycete possessing the mevalonate pathway. (J Antibiot (Tokyo). , 2004) Curator's comment: Streptomyces sp. KO-3988 Ent-copalyl diphosphate synthase(ent-cdps) mevalonate pathway geneを解析。 本ORFと相同性を示すORF2の解析をしている。 本文中では、isoprenoid Cyclaseとしている。 2価金属イオンをキレート化し基質結合をするために必要なモチーフはDXDD motifを保存。 過剰発現株を作製し、ORF2にはdiphosphate groupが含まれていることがわかった。 NMRにより構造決定、得られた構造からanti-copalyl diphosphateあるいはそのenantiomerであるent-copalyl diphosphateが提案された。アミノ酸配列からはどちらか判別不可。
- slgC1 (Strply_00270, FN433113 35035-34133, -): putative glycosidase. 5.1 general function
  PMID 19875077: Deciphering biosynthesis of the RNA polymerase inhibitor streptolydigin and generation of glycosylated derivatives. (Chem Biol. , 2009) PMID 22726958: Participation of putative glycoside hydrolases SlgC1 and SlgC2 in the biosynthesis of streptolydigin in Streptomyces lydicus. (Microb Biotechnol. , 2012) Curator's comment: streptolydigin生合成gene clusterの報告。 [PMID:19875077] SlgC1産物は、glycosyl hydrolase family 16 に属するORF。 相同性よりputative secreted hydrolasesと同定している。 機能解析はされていない。 [PMID:22726958(abstractのみ)] SlgC1,SlgC2の機能解析の報告。 slgC1,slgC2の不活性株はそれぞれstreptolydigin生産に影響有り。 slgC1,slgC2の過剰発現株はそれぞれstreptolydigin生産増加した。したがってSlgC1,SlgC2はstreptolydigin生合成に関与する。 Related Reference ACC Q2V0H0 PmId PMID 16601914: Molecular identification of a novel beta-1,3-glucanase from alkaliphilic Nocardiopsis sp. strain F96. (Extremophiles. , 2006) Curator's comment: Nocardiopsis sp. F96 Beta-1,3-glucanase(bglF) この酵素はinsoluble beta-1,3-glucanを加水分解し、beta-1,3-glucanよりもbeta-1,3-1,4-glucanに対して最も高い活性を示したことから、BglFは一般的なbeta-1,3-glucanaseとしている。 また、mutant解析から、触媒残基はGlu123とGlu128であることを明らかにしている。
- slgB (Strply_00280, FN433113 35814-35032, -): putative type II thioesterase. type II thioesterase; 1.4 Other
  PMID 19875077: Deciphering biosynthesis of the RNA polymerase inhibitor streptolydigin and generation of glycosylated derivatives. (Chem Biol. , 2009) Curator's comment: streptolydigin生合成gene clusterの報告。 上流ORFの挿入変異株の解析より、本ORFはstreptolydigin生産に関与する領域に含まれることが示されている。 Type II thioesterasesの触媒中心に特異的なモチーフを保存している。 Related Reference ACC Q45TR5 PmId PMID 17159238: Functional analysis of type II thioesterase of Streptomyces lydicus AS 4.2501. (Appl Biochem Biotechnol. , 2006) Curator's comment: putative thioesterase(leuTE)_Streptomyces lydicus AS 4.2501 type II thioesteraseの機能解析論文。 精製したフラグメントからtype II thioesteraseを同定、欠損株を作製しstreptolydigin生合成に関与することを示している。
- slgA3 (Strply_00290, FN433113 46154-35811, -): polyketide synthase. 1.1 PKS
  modules and substrates: 6 malonyl-CoA; 7 malonyl-CoA
  domain order (lower case is inactive): KS - AT - DH - KR - ACP - KS - AT - kr - ACP
  PMID 19875077: Deciphering biosynthesis of the RNA polymerase inhibitor streptolydigin and generation of glycosylated derivatives. (Chem Biol. , 2009) Curator's comment: streptolydigin生合成gene clusterの報告。 SlgA3: PKS modules 6 and 7 module6(KS, AT, DH, KR, ACP) module7(KS, AT, kr, ACP) kr7は特徴的な Lx(S,G)RxG motif を欠いていることから、inactive domainとしている。
- slgA2 (Strply_00300, FN433113 56758-46319, -): polyketide synthase. 1.1 PKS
  modules and substrates: 4 methylmalonyl-CoA; 5 methylmalonyl-CoA
  domain order (lower case is inactive): KS - AT - KR - ACP - KS - AT - DH - KR - ACP
  PMID 19875077: Deciphering biosynthesis of the RNA polymerase inhibitor streptolydigin and generation of glycosylated derivatives. (Chem Biol. , 2009) Curator's comment: streptolydigin生合成gene clusterの報告。 SlgA2: PKS modules 4 and 5 module4(KS, AT, KR, ACP) module5(KS, AT, DH, KR, ACP)
- slgA1 (Strply_00310, FN433113 75380-56865, -): polyketide synthase. 1.1 PKS
  modules and substrates: 0 malonyl-CoA; 1 methylmalonyl-CoA; 2 malonyl-CoA; 3 methylmalonyl-CoA
  domain order (lower case is inactive): KSQ - AT - ACP - KS - AT - KR - ACP - KS - AT - KR - ACP - KS - AT - DH - KR - ACP
  PMID 19875077: Deciphering biosynthesis of the RNA polymerase inhibitor streptolydigin and generation of glycosylated derivatives. (Chem Biol. , 2009) Curator's comment: streptolydigin生合成gene clusterの報告。 SlgA1: PKS loading domain and modules 1-3 LM(KSQ, AT, ACP) module1(KS, AT, KR, ACP) module2(KS, AT, KR, ACP) module3(KS, AT, DH, KR, ACP)
- Strply_00320 (FN433113 75897-76637, +): hypothetical protein. 5.4 hypothetical protein
  note: ORF3
  PMID 19875077: Deciphering biosynthesis of the RNA polymerase inhibitor streptolydigin and generation of glycosylated derivatives. (Chem Biol. , 2009) Curator's comment: streptolydigin生合成gene clusterの報告。 ORF1-6は相同性を示すSCO,SAVと同様の機能を果たすと考察している。 ORF3は、Q9K3P8(SCO1100),Q82N04(SAV1499)と相同性を示す。 いずれも hypothetical protein。 streptolydigin生合成領域を特定するために、orf2から上流および orf3から下流領域の不活化株を作製。いずれも streotolydiginの生産量が変化しなかった(data not shown)ことから、Orf2から上流およびOrf3から下流領域は streptolydiginの生合成には関与していないと考察している。 この領域は、一次代謝やhousekeepingに関与しているのだろうと推測している。 本ORFは機能解析実験はされていない。
- Strply_00330 (FN433113 76841-77776, +): hypothetical protein. 5.4 hypothetical protein
  note: ORF4
  PMID 19875077: Deciphering biosynthesis of the RNA polymerase inhibitor streptolydigin and generation of glycosylated derivatives. (Chem Biol. , 2009) Curator's comment: streptolydigin生合成gene clusterの報告。 ORF1-6は相同性を示すSCO,SAVと同様の機能を果たすと考察している。 ORF4は、Q82N03(SAV1500),Q9K3P7(SCO1101)と相同性を示す。いずれもhypothetical protein。 streptolydigin生合成領域を特定するために、orf2から上流およびorf3から下流領域の不活化株を作製。いずれも streotolydiginの生産量が変化しなかった(data not shown)ことから、Orf2から上流およびOrf3から下流領域は streptolydiginの生合成には関与していないと考察している。 この領域は、一次代謝やhousekeepingに関与しているのだろうと推測している。 本ORFは機能解析実験はされていない。
- Strply_00340 (FN433113 77818-78480, +): hypothetical protein. 5.4 hypothetical protein
  note: ORF5
  PMID 19875077: Deciphering biosynthesis of the RNA polymerase inhibitor streptolydigin and generation of glycosylated derivatives. (Chem Biol. , 2009) Curator's comment: streptolydigin生合成gene clusterの報告。 ORF1-6は相同性を示すSCO,SAVと同様の機能を果たすと考察している。 ORF5は、Q9K3P6(SCO1102),Q82N02(SAV1501)と相同性を示す。 いずれも hypothetical protein。 streptolydigin生合成領域を特定するために、orf2から上流および orf3から下流領域の不活化株を作製。いずれも streotolydiginの生産量が変化しなかった(data not shown)ことから、Orf2から上流およびOrf3から下流領域は streptolydiginの生合成には関与していないと考察している。 この領域は、一次代謝やhousekeepingに関与しているのだろうと推測している。 本ORFは機能解析実験はされていない。
- Strply_00350 (FN433113 78477-79205, +): putative hydrolase. 5.1 general function
  note: ORF6
  PMID 19875077: Deciphering biosynthesis of the RNA polymerase inhibitor streptolydigin and generation of glycosylated derivatives. (Chem Biol. , 2009) Curator's comment: streptolydigin生合成gene clusterの報告。 ORF1-6は相同性を示すSCO,SAVと同様の機能を果たすと考察している。 ORF6は、Q82N01(SAV1502),Q9K3P5(SCO1103)と相同性を示す。いずれもPutative hydrolase。 streptolydigin生合成領域を特定するために、orf2から上流および orf3から下流領域の不活化株を作製。いずれも streotolydiginの生産量が変化しなかった(data not shown)ことから、Orf2から上流およびOrf3から下流領域は streptolydiginの生合成には関与していないと考察している。 この領域は、一次代謝やhousekeepingに関与しているのだろうと推測している。 本ORFは機能解析実験はされていない。 Related Reference ACC Q51645 PmId PMID 1376111: Molecular biology of the 2-haloacid halidohydrolase IVa from Pseudomonas cepacia MBA4. (Biochem J. , 1992) Curator's comment: Burkholderia cepacia(Pseudomonas cepacia) (S)-2-haloacid dehalogenase 4A (hdl IVa) 2-haloacid halidohydrolase IVaの遺伝子をクローニングしてE. coliで大量発現させ、諸性質を調べている。 Family/Domain FD IPR005833 Curator's comment: [IPR005833] Haloacid dehydrogenase/epoxide hydrolase (Family)
- Strply_00360 (FN433113 79632-79234, -): hypothetical protein. 5.4 hypothetical protein
  note: ORF7
  PMID 19875077: Deciphering biosynthesis of the RNA polymerase inhibitor streptolydigin and generation of glycosylated derivatives. (Chem Biol. , 2009) Curator's comment: streptolydigin生合成gene clusterの報告。 ORF7,8,9に関しては、streptolydigin生合成に関与すると思われるタンパク質とのヒットは見られなかった。 ORF7は、Q9X9X9(SCO1893) Putative lyaseと相同性を示す。 本ORFは機能解析実験はされていない。
- Strply_00370 (FN433113 79840-80457, +): putative TetR family transcriptional regulator. 5.1 general function
  note: ORF8
  PMID 19875077: Deciphering biosynthesis of the RNA polymerase inhibitor streptolydigin and generation of glycosylated derivatives. (Chem Biol. , 2009) Curator's comment: streptolydigin生合成gene clusterの報告。 ORF7,8,9に関しては、streptolydigin生合成に関与すると思われるタンパク質とのヒットは見られなかった。 ORF8は、Q1EQV0(S. kanamyceticus) Putative TetR-family transcriptional regulatorと相同性を示す。 本ORFは機能解析実験はされていない。 Family/Domain FD IPR001647 Curator's comment: [IPR001647] Transcription regulator, TetR-like, DNA-binding, bacterial/archaeal (Domain)
- Strply_00380 (FN433113 80468-80893, +): hypothetical protein. 5.4 hypothetical protein

PKS Type: PKS-NRPS hybrid
Starter Unit: malonyl-CoA
Chain Length: 8
Sugar Unit: L-rhodinose
Classification: Tetramic Acid
Activity: Antibacterial
Composition: C32H44N2O9, Streptolydigin

References
Deciphering biosynthesis of the RNA polymerase inhibitor streptolydigin and generation of glycosylated derivatives. Olano C, Gomez C, Perez M, Palomino M, Pineda-Lucena A, Carbajo RJ, Brana AF, Mendez C, Salas JA. Chem Biol. 16 (2009) 1031-44, PMID 19875077
Biosynthesis of the RNA polymerase inhibitor streptolydigin in Streptomyces lydicus: tailoring modification of 3-methyl-aspartate. Horna DH, Gomez C, Olano C, Palomino-Schatzlein M, Pineda-Lucena A, Carbajo RJ, Brana AF, Mendez C, Salas JA. J Bacteriol. 193 (2011) 2647-51, PMID 21398531
Amino acid precursor supply in the biosynthesis of the RNA polymerase inhibitor streptolydigin by Streptomyces lydicus. Gomez C, Horna DH, Olano C, Palomino-Schatzlein M, Pineda-Lucena A, Carbajo RJ, Brana AF, Mendez C, Salas JA. J Bacteriol. 193 (2011) 4214-23, PMID 21665968
Novel compounds produced by Streptomyces lydicus NRRL 2433 engineered mutants altered in the biosynthesis of streptolydigin. Gomez C, Olano C, Palomino-Schatzlein M, Pineda-Lucena A, Carbajo RJ, Brana AF, Mendez C, Salas JA. J Antibiot (Tokyo). (2012), PMID 22569159
Participation of putative glycoside hydrolases SlgC1 and SlgC2 in the biosynthesis of streptolydigin in Streptomyces lydicus. Gomez C, Horna DH, Olano C, Mendez C, Salas JA. Microb Biotechnol. 5 (2012) 663-7, PMID 22726958
Three pathway-specific regulators control streptolydigin biosynthesis in Streptomyces lydicus. Gomez C, Olano C, Mendez C, Salas JA. Microbiology. 158 (2012) 2504-14, PMID 22820841
Structural basis of the interaction of MbtH-like proteins, putative regulators of nonribosomal peptide biosynthesis, with adenylating enzymes. Herbst DA, Boll B, Zocher G, Stehle T, Heide L. J Biol Chem. 288 (2013) 1991-2003, PMID 23192349
Discovery of a new family of Dieckmann cyclases essential to tetramic acid and pyridone-based natural products biosynthesis. Gui C, Li Q, Mo X, Qin X, Ma J, Ju J. Org Lett. 17 (2015) 628-31, PMID 25621700